C6orf141 (Homo sapiens): relations recorded in Comparative Toxicogenomics Database

C6orf141 is affected by FR900359 [PMID 37730182].